CLIC1: pathway-derived functional interactions
Reactome functional interaction network. Organism: Homo sapiens.

CLIC1 is acted on by [expression control] JUND.